Curated chemical-gene interactions, Comparative Toxicogenomics Database
Organism: Xenopus laevis

The compound results in increased expression of protein:
- GSR (PMID 17091503)

Compound: 2,3-dimethoxy-1,4-naphthoquinone (MeSH C063002)
